Deposition of Energy by Ionizing Radiation leading to Acute Myeloid Leukemia
Adverse outcome pathway 432, AOP-Wiki. Short name: Ionizing Radiation-Induced AML

Events in order:
1. Molecular initiating event: Deposition of Energy [molecular level]
2. Key event: Increase in reactive oxygen and nitrogen species (RONS) [molecular level]
3. Key event: Increase, DNA damage [molecular level]
4. Key event: Inadequate DNA repair [cellular level]
5. Key event: Increase, Mutations in Critical Genes [molecular level]
6. Key event: Increase, Cell Proliferation [cellular level]
7. Key event: Increased Pro-inflammatory mediators [tissue level]
8. Key event: Suppression, Immune system [individual level]
9. Adverse outcome: Acute Myeloid Leukemia [individual level]

Prototypical stressors: Ionizing Radiation

Taxa (evidence): Homo sapiens, Mus musculus
Sex: Mixed

Evidence for chemical initiation (Deposition of Energy):
It is well documented that ionizing radiation( (eg. X-rays, gamma, photons, alpha, beta, neutrons, heavy ions) leads to energy deposition on the atoms and molecules of the substrate. Many studies, have demonstrated that the type of radiation and distance from source has an impact on the pattern of energy deposition (Alloni, et al. 2014). High linear energy transfer (LET) radiation has been associated with higher-energy deposits (Liamsuwan et al., 2014) that are more densely-packed and cause more complex effects within the particle track (Hada and Georgakilas, 2008; Okayasu, 2012ab; Lorat et al., 2015; Nikitaki et al., 2016) in comparison to low LET radiation. Parameters such as mean lineal energy, dose mean lineal energy, frequency mean specific energy and dose mean specific energy can impact track structure of the traversed energy into a medium (Friedland et al., 2017). The detection of energy deposition by ionizing radiation can be demonstrated with the use of fluorescent nuclear track detectors (FNTDs). FNTDs used in conjunction with fluorescent microscopy, are able to visualize radiation tracks produced by ionizing radiation (Niklas et al., 2013; Kodaira et al., 2015; Sawakuchi and Akselrod, 2016). In addition, these FNTD chips can quantify the LET of primary and secondary radiation tracks up to 0.47 keV/um (Sawakuchi and Akselrod, 2016). This co-visualization of the radiation tracks and the cell markers enable the mapping of the radiation trajectory to specific cellular compartments, and the identification of accrued damage (Niklas et al., 2013; Kodaira et al., 2015). There are no known chemical initiators or prototypes that can mimic the MIE.